SBML model, repository sybila/biodivine-boolean-models: CD4+ T cell Differentiation

Publication: PMID 22871178

The model includes 38 components and 96 biochemical interactions that regulate the differentiation process of major T cell subtypes, i.e., Th1, Th2, Th17 and iTreg cells. Individual components of the model represent lineage-specifying transcription factors (Tbet, GATA3, RORγt, and Foxp3), STAT proteins, cytokines, their receptors, and other signaling molecules. The extracellular environment is represented in the model by eight cytokines and a (generic) TCR ligand known to play a role in T cell differentiation. PMID: 22871178

Compartments: extracellular; cytosol

Species
- TGFb: symbol S_6; in extracellular; fixed. TGFB1 transforming growth factor beta 1 [ Homo sapiens (human) ] UniProt ID: P01137 Gene Name: TGFB1 NCBI Gene ID: 7040
- TCR: symbol S_9; in extracellular; fixed. TRA T cell receptor alpha locus [ Homo sapiens (human) ] Gene Name: TRA NCBI Gene ID: 6955
- IFNg_e: symbol S_17; in extracellular; fixed. Interferon, gamma [Homo sapiens(human)] UniProt Accession ID: P01579 Gene Name: IFNG NCBI Gene ID: 3458
- IL12: symbol S_20; in extracellular; fixed. Interleukin 12. Generally produced by monocytes and dendritic cells (promotes development of Th1 cells) Interleukin 12A [Homo sapiens
- IL27: symbol S_23; in extracellular; fixed. IL27 interleukin 27 [ Homo sapiens (human) ] UniProt ID: Q8NEV9 Gene Name: IL27 NCBI Gene ID: 246778
- IL18: symbol S_24; in extracellular; fixed. Interleukin 18 [Homo sapiens(human)]
- IL6_e: symbol S_26; in extracellular; fixed. Interleukin 6 (interferon, beta 2) [Homo sapiens(human)] UniProt ID: P05231 Gene Name: IL6 Gene ID: 3569
- IL23: symbol S_34; in extracellular; fixed. IL23A interleukin 23 subunit alpha [ Homo sapiens (human) ] UniProt ID: Q9NPF7 Gene Name: IL23A NCBI Gene ID: 51561
- IL4_e: symbol S_36; in extracellular; fixed. Interleukin 4 [Homo sapiens (human)] UniProt ID: P05112 Gene Name: IL4 NCBI Gene ID: 3565
- IL4R: symbol S_1; in cytosol; initial 0; levels 0-1. Interleukin 4 receptor [Homo sapiens (human)] UniProt ID: P24394
- IL6R: symbol S_2; in cytosol; initial 0; levels 0-1. Interleukin 6 receptor [Homo sapiens(human)]
- TGFbR: symbol S_3; in cytosol; initial 0; levels 0-1. Transforming growth factor, beta receptor 1 [Homo sapiens (human)]
- IL12R: symbol S_4; in cytosol; initial 0; levels 0-1. Interleukin 12 receptor, beta 1 [Homo sapiens(human)]
- IL23R: symbol S_5; in cytosol; initial 0; levels 0-1. Interleukin 23receptor [Homo sapiens (human)]
- Tbet: symbol S_7; in cytosol; initial 0; levels 0-1. T-box expressed in T cells T-box 21 (TBX21) UniProt Accession ID: Q9UL17
- STAT3: symbol S_8; in cytosol; initial 0; levels 0-1. signal transducer and activator of transcription 3 (acute-phase response factor) (STAT3) UniProt Accession ID: P40763 Gene Name: STAT3 Gene ID: 6774 signal tra
- RORgt: symbol S_10; in cytosol; initial 0; levels 0-1. RAR-related orphan receptor C [Homo sapiens (human)]
- NFkB: symbol S_11; in cytosol; initial 0; levels 0-1. Nuclear factor of kappa light polypeptide gene enhancer in B-cells 1 [Homo sapiens(human)] UniProt Accession ID: P19838
- IRAK: symbol S_12; in cytosol; initial 0; levels 0-1. Interleukin-1 receptor-associated kinase 1 [Homo sapiens (human)]
- IL2: symbol S_13; in cytosol; initial 0; levels 0-1. Interleukin 2 [Homo sapiens (human)]
- STAT4: symbol S_14; in cytosol; initial 0; levels 0-1. Signal transducer and activator of transcription 4 [Homo sapiens(human)]
- STAT5: symbol S_15; in cytosol; initial 0; levels 0-1. Signal transducer and activator of transcription 5 Gene Name: STAT5 Gene ID: 100135887 The term "stat5" is typically inclusive of the two
- IL21: symbol S_16; in cytosol; initial 0; levels 0-1
- IL6: symbol S_18; in cytosol; initial 0; levels 0-1. Interleukin 6 (interferon, beta 2) [Homo sapiens(human)]
- IL2R: symbol S_19; in cytosol; initial 0; levels 0-1. Interleukin 2 receptor [Homo sapiens (human)]
- GATA3: symbol S_21; in cytosol; initial 0; levels 0-1. GATA binding protein 3 [Homo sapiens(human)] UniProt Accession ID: P23771
- IFNg: symbol S_22; in cytosol; initial 0; levels 0-1. Interferon, gamma [Homo sapiens(human)] UniProt Accession ID: P01579 Gene
- IL17: symbol S_25; in cytosol; initial 0; levels 0-1. Interleukin 17A [Homo sapiens(human)]
- IL4: symbol S_27; in cytosol; initial 0; levels 0-1. Interleukin 4 [Homo sapiens (human)]
- STAT1: symbol S_28; in cytosol; initial 0; levels 0-1. Signal transducer and activator of transcription 1 Uniport ID: P42224 Gene Name: STAT1
- Jak1: symbol S_29; in cytosol; initial 0; levels 0-1. Janus kinase 1
- Foxp3: symbol S_30; in cytosol; initial 0; levels 0-1. Forkhead box P3 [Homo sapiens (human)]
- SOCS1: symbol S_31; in cytosol; initial 0; levels 0-1. Suppressor of cytokine signaling 1 Uniprot ID: O15524 Gene Name: SOCS1
- IL21R: symbol S_32; in cytosol; initial 0; levels 0-1
- IFNgR: symbol S_33; in cytosol; initial 0; levels 0-1. interferon gamma receptor 1 [Homo sapiens
- STAT6: symbol S_35; in cytosol; initial 0; levels 0-1. Signal transducer and activator of transcription 6, interleukin-4 induced [Homo sapiens(human)]
- NFAT: symbol S_37; in cytosol; initial 0; levels 0-1. Nuclear factor of activated T-cells 5, tonicity-responsive [Homo sapiens (human)]
- IL18R: symbol S_38; in cytosol; initial 0; levels 0-1. Interleukin 18receptor 1 [Homo sapiens (human)]

Logical rules
- IL4R: level 1 if S_36 = 1 or S_27 = 1 and not (S_31 = 1); otherwise 0
   inputs: IL4_e (activates), IL4 (activates), SOCS1 (inhibits)
   IL4 receptor is activated by IL4, and inhibited by SOCS1.
- IL6R: level 1 if S_26 = 1 or S_18 = 1; otherwise 0
   inputs: IL6 (activates), IL6_e (activates)
   IL6 receptor is activated by IL6 [1,2]
- TGFbR: level 1 if S_6 = 1 and S_37 = 1; otherwise 0
   inputs: TGFb (activates), NFAT (activates)
   TGF beta receptor is activated by TGFb. [2]
- IL12R: level 1 if S_14 = 1 and not (S_21 = 1) or S_20 = 1 and S_37 = 1 or S_9 = 1 and not (S_21 = 1) or S_7 = 1; otherwise 0
   inputs: STAT4 (activates), Tbet (activates), TCR (activates), IL12 (activates), GATA3 (inhibits), NFAT (activates)
   IL12 receptor is activated by IL12.
- IL23R: level 1 if S_34 = 1 and S_8 = 1 and not (S_7 = 1) or S_8 = 1; otherwise 0
   inputs: Tbet (inhibits), STAT3 (activates), IL23 (activates)
   IL23 receptor is activated by IL23, and inhibited by T-bet.
- Tbet: level 1 if S_14 = 1 and not (S_10 = 1 or S_30 = 1) or S_7 = 1 and not (S_22 = 1) and not (S_20 = 1) and not (S_10 = 1 or S_30 = 1) or S_28 = 1 and not (S_10 = 1 or S_30 = 1); otherwise 0
   inputs: STAT1 (activates), STAT4 (activates), Tbet (activates), IFNg (inhibits), RORgt (inhibits), IL12 (inhibits), Foxp3 (inhibits)
   Tbet is activated by STAT1 or Tbet. GATA3 inhibits Tbet.
- STAT3: level 1 if S_5 = 1 or S_32 = 1 or S_2 = 1; otherwise 0
   inputs: IL23R (activates), IL21R (activates), IL6R (activates)
   STAT3 is activated by IL23R or IL6R or IL21R.
- RORgt: level 1 if S_3 = 1 and (S_8 = 1 and S_32 = 1 or S_8 = 1 and S_2 = 1) and not (S_30 = 1 or S_7 = 1 or S_21 = 1); otherwise 0
   inputs: Tbet (inhibits), STAT3 (activates), TGFbR (activates), Foxp3 (inhibits), GATA3 (inhibits), IL21R (activates), IL6R (activates)
   RORgt is activated by TGFR in the presence of IL6- or IL21-activated STAT3, and inhibited by Tbet, GATA3, or Foxp3.
- NFkB: level 1 if S_12 = 1 and not (S_30 = 1); otherwise 0
   inputs: IRAK (activates), Foxp3 (inhibits)
- IRAK: level 1 if S_38 = 1; otherwise 0
   inputs: IL18R (activates)
   IRAK is activated by IL18R
- IL2: level 1 if S_37 = 1 and S_11 = 1 and not (S_7 = 1); otherwise 0
   inputs: Tbet (inhibits), NFkB (activates), NFAT (activates)
   NFAT and NFkB cooperatively activate IL2.
- STAT4: level 1 if S_4 = 1 and S_20 = 1 and not (S_21 = 1); otherwise 0
   inputs: IL12 (activates), GATA3 (inhibits), IL12R (activates)
   IL12R activates whereas GATA3 inhibits STAT4.
- STAT5: level 1 if S_19 = 1; otherwise 0
   inputs: IL2R (activates)
   IL2R activates STAT5.
- IL21: level 1 if S_8 = 1 and S_37 = 1; otherwise 0
   inputs: STAT3 (activates), NFAT (activates)
   IL21 is upregulated by STAT3.
- IL6: level 1 if S_10 = 1; otherwise 0
   inputs: RORgt (activates)
   IL6 is activated by RORgt.
- IL2R: level 1 if S_13 = 1 and S_37 = 1; otherwise 0
   inputs: IL2 (activates), NFAT (activates)
   IL2R is activated when ILRalpha is expressed (via NFAT), and the receptor is bound to its ligand, IL2. (Other subunits of the receptor are assumed to be expressed)
- GATA3: level 1 if S_21 = 1 and not (S_7 = 1) or S_35 = 1 and S_37 = 1 and not (S_10 = 1 or S_7 = 1 or S_30 = 1 or S_6 = 1) or S_15 = 1 and not (S_10 = 1 or S_7 = 1 or S_30 = 1 or S_6 = 1); otherwise 0
   inputs: Tbet (inhibits), RORgt (inhibits), Foxp3 (inhibits), GATA3 (activates), STAT5 (activates), STAT6 (activates), NFAT (activates), TGFb (inhibits)
   GATA3 is activated by STAT6 (and NFAT) or STAT5 or GATA3. GATA3 is inhibited by T-bet, RORgt, TGFb, or Foxp3.
- IFNg: level 1 if S_14 = 1 and S_11 = 1 and S_37 = 1 and not (S_8 = 1 or S_35 = 1) or S_7 = 1 and not (S_8 = 1) or S_11 = 1; otherwise 0
   inputs: STAT4 (activates), Tbet (activates), STAT3 (inhibits), NFkB (activates), STAT6 (inhibits), NFAT (activates)
   IFNg is produced by CD4+ T cells as a result of activation by Tbet (when NFAT is active) or STAT4 (when NFkB and NFAT are active). It is inhibited by STAT3 or STAT6. STAT6 is only dominant over STAT4.
- IL17: level 1 if S_10 = 1 and not (S_28 = 1) or S_8 = 1 and S_5 = 1 and S_25 = 1 and not (S_15 = 1 or S_28 = 1); otherwise 0
   inputs: IL23R (activates), STAT1 (inhibits), STAT3 (activates), RORgt (activates), IL17 (activates), STAT5 (inhibits)
   ROR gamma t or IL23-activated STAT3 directly regulate TH-17 differentiation. Il17 is inhibited by STAT5, which is dominant over STAT3.
- IL4: level 1 if S_21 = 1 and S_37 = 1 and not (S_28 = 1); otherwise 0
   inputs: STAT1 (inhibits), GATA3 (activates), NFAT (activates)
   IL4 is activated by GATA3 and NFAT, and inihibited by STAT1.
- STAT1: level 1 if S_29 = 1 or S_23 = 1 and S_37 = 1; otherwise 0
   inputs: Jak1 (activates), IL27 (activates), NFAT (activates)
   STAT1 is activated by IFNgR OR IFNbR.
- Jak1: level 1 if S_33 = 1 and not (S_31 = 1); otherwise 0
   inputs: IFNgR (activates), SOCS1 (inhibits)
   Jak1 is activated by IFNgR1.
- Foxp3: level 1 if S_15 = 1 and not (S_21 = 1 or S_32 = 1 or S_2 = 1 and S_8 = 1) or S_3 = 1 and not (S_21 = 1 or S_32 = 1 or S_2 = 1 and S_8 = 1); otherwise 0
   inputs: STAT3 (activates), TGFbR (activates), GATA3 (inhibits), IL21R (inhibits), IL6R (inhibits), STAT5 (activates)
   Foxp3 is activate by STAT5, TGFbR, or Foxp3. It is inhibited by IL21R, IL6R (via STAT3), or GATA3. (Negative regulation is dominant over positive regulation)
- SOCS1: level 1 if S_7 = 1 or S_28 = 1; otherwise 0
   inputs: STAT1 (activates), Tbet (activates)
   STAT1 or Tbet can activate SOCS1
- IL21R: level 1 if S_16 = 1; otherwise 0
   inputs: IL21 (activates)
   IL21R is activated by IL21.
- IFNgR: level 1 if S_17 = 1 and S_37 = 1 or S_22 = 1 and S_37 = 1; otherwise 0
   inputs: IFNg (activates), IFNg_e (activates), NFAT (activates)
   IFNg receptor is activated by IFNg.
- STAT6: level 1 if S_1 = 1 and not (S_31 = 1 or S_22 = 1); otherwise 0
   inputs: IL4R (activates), IFNg (inhibits), SOCS1 (inhibits)
   STAT6 is activated by IL4, and inhibited by SOCS1 or IFNg.
- NFAT: level 1 if S_9 = 1 and not (S_30 = 1); otherwise 0
   inputs: TCR (activates), Foxp3 (inhibits)
   TCR activates, and Foxp3 inhibits NFAT.
- IL18R: level 1 if S_24 = 1 and S_20 = 1 and not (S_35 = 1); otherwise 0
   inputs: IL12 (activates), IL18 (activates), STAT6 (inhibits)
   IL18R is activated by IL18 and IL12, and inhibited by STAT6